A compound

Properties:
- Formula: C28H42Cl2N4O2
- Exact mass: 536.2685
- Mol weight: 537.56

Classification:
- Anatomical Therapeutic Chemical (ATC) classification > N NERVOUS SYSTEM > N07 OTHER NERVOUS SYSTEM DRUGS > N07A PARASYMPATHOMIMETICS > N07AA Anticholinesterases > N07AA30 this compound
- Drug groups > Neuropsychiatric agent > DG01595  Cholinesterase inhibitor > DG01593  Acetylcholinesterase inhibitor > DG00990  this compound
- Drug groups > Neuropsychiatric agent > DG01719  Parasympathomimetic agent > DG00990  this compound

This compound is Ambenonium.
KEGG compound C07773

Comment:
- ATC code: N07AA30
- Drug group: DG00990

Cross-references:
- CAS: 7648-98-8
- PubChem: 9975
- ChEBI: 2627
- J-GLOBAL: J8.956G
